Regulator: SP140 (SP140 nuclear body protein)
Species: Homo sapiens
Database: CollecTRI2
Regulator class: DNA-binding transcription factor
Content: signed links from curated resources and from text mining of abstracts (ExTRI2); counts in brackets are statements of an increase or a decrease

Activated targets (7):
- FBXO6 (F-box protein 6): ExTRI2; PMID 35368888
- CXCL10 (C-X-C motif chemokine ligand 10): ExTRI2; PMID 36600652
- IL6 (interleukin 6): ExTRI2; PMID 37232738
- IL1B (interleukin 1 beta): ExTRI2; PMID 37232738
- IFNG (interferon gamma): ExTRI2; PMID 36600652
- TNF (tumor necrosis factor): ExTRI2; PMID 37232738
- IL12B (interleukin 12B): ExTRI2; PMID 36600652

Repressed targets (1):
- STAT1 (signal transducer and activator of transcription 1): ExTRI2; PMID 36600652

Targets with no sign in the literature, given a positive sign by the database's default rules (3):
- LAG3 (lymphocyte activating 3): ExTRI2; PMID 33140047, 34127967, 35301508
- SP140L (SP140 like nuclear body protein): ExTRI2; PMID 26347895
- TIGIT (T cell immunoreceptor with Ig and ITIM domains): ExTRI2; PMID 33140047, 34127967, 35301508
